LRWD1
Organism: Homo sapiens
Identifier: Q9UFC0
Protein name: Leucine-rich repeat and WD repeat-containing protein 1

Regulation collected from pathway and interaction resources:
ATM (Serine-protein kinase ATM) acts on LRWD1 [SPIKE; PMID 17525332]
Signalling regulators without a cited paper, each acts on LRWD1: CDK2 [HPRD, PhosphoSite, iPTMnet, phosphoELM]
AR (Androgen receptor) regulates transcription of LRWD1 [HTRIdb; PMID 20610535]
Phosphorylation at Ser243 by CDK2 [HPRD, PhosphoSite, phosphoELM]
Phosphorylation at Ser245 by CDK2 [HPRD, PhosphoSite]

Intercellular roles and location: intracellular